FBXW8 (Homo sapiens): relations recorded in Comparative Toxicogenomics Database
Pathway Commons computed the links between genes from records about chemicals. Many just mean that two genes share a chemical or a treatment in the cited papers.

FBXW8 has its state changed by AQP7 [PMID 11972053, 32406909]; AQP9 [PMID 11972053, 19341753, 32406909]; AS3MT [PMID 28537708, 32406909]; CTSL [PMID 23968587, 32406909]; GSTO1 [PMID 16930657, 32406909]; PNP [PMID 12928150, 19248796, 32406909]; SLCO1B1 [PMID 16479312, 32406909].
FBXW8 is affected by Arsenic [PMID 25304211]; aflatoxin B1 [PMID 30157460]; all-trans-retinoic acid [PMID 33167477]; arsenite(3-) [PMID 32406909]; benzo[a]pyrene [PMID 27901495, 30157460]; benzo[e]pyrene [PMID 30157460]; butanal [PMID 26079696]; cobalt dichloride [PMID 19320972]; methapyrilene [PMID 30157460]; methylarsonous acid [PMID 24625837]; sunitinib [PMID 31533062]; testosterone [PMID 33359661]; titanium dioxide [PMID 34973136]; urethane [PMID 28818685].
FBXW8 is in a complex with G3BP1.